# Snail C2H2-type zinc-finger protein
Organism: Homo sapiens
Source: UniProt family, family

Members (5):
- SCRT1, SCRT2, SNAI1, SNAI2, SNAI3